Organism: Homo sapiens
EC: 3.6.5.2
Location: Cell membrane; Lipid-anchor
General function: Involved in GTP binding
Specific function: Induces morphological reversion of a cell line transformed by a Ras oncogene. Counteracts the mitogenic function of Ras, at least partly because it can interact with Ras GAPs and RAF in a competitive manner
Domains: Ras (PF00071)

## Associated metabolites
Cyclic AMP; Guanosine triphosphate

## Pathways
Intracellular Signalling Through Adenosine Receptor A2a and Adenosine (SMP00320); Intracellular Signalling Through Adenosine Receptor A2b and Adenosine (SMP00321)

## Gene Ontology
Component: membrane; intracellular; cell part
Function: nucleoside-triphosphatase activity; guanyl nucleotide binding; guanyl ribonucleotide binding; gtp binding; nucleotide binding; gtpase activity; hydrolase activity, acting on acid anhydrides; purine nucleotide binding; hydrolase activity, acting on acid anhydrides, in phosphorus-containing anhydrides; pyrophosphatase activity; hydrolase activity; catalytic activity; binding
Process: biological regulation; small gtpase mediated signal transduction; intracellular signal transduction; regulation of biological process; regulation of cellular process; signal transduction

## References
PMID 15489334, PMID 16710414, PMID 7791872, PMID 8756332, PMID 11022048, PMID 3045729, PMID 2507536, PMID 3141412, PMID 3144274, PMID 1899909, PMID 12444546, PMID 17704304, PMID 17509819

Protein: Ras-related protein Rap-1A (gene RAP1A, UniProt P62834, HMDBP01963, locus 1p13.3); also called C21KG, G-22K, GTP-binding protein smg p21A, Ras-related protein Krev-1